1,1,2,2-tetrabromoethane
Homo sapiens, Comparative Toxicogenomics Database, MeSH C037530

Interactions in context:
- GPR157 gene SNP affects the susceptibility to 1,1,2,2-tetrabromoethane analog (PMID 25622337)
- LMX1A gene SNP affects the susceptibility to 1,1,2,2-tetrabromoethane analog (PMID 25622337)
